hsa-miR-431-3p
Homo sapiens, miRTarBase

Content: experimentally tested microRNA to target interactions; genes are those of the organism named

Weak evidence from HITS-CLIP, PMID 23313552 (1):
DDX19B

Weak evidence from HITS-CLIP, PMID 23824327 (2):
PITX1, SUMO1

Weak evidence from PAR-CLIP, PMID 20371350 (1):
MTRNR2L1

Weak evidence from PAR-CLIP, PMID 23446348 (1):
MTRNR2L3

Weak evidence from PAR-CLIP, PMID 26701625 (4):
- EN1 (engrailed homeobox 1)
- AKT1S1 (AKT1 substrate 1)
- CASTOR2 (cytosolic arginine sensor for mTORC1 subunit 2)
- ALG9 (ALG9 alpha-1,2-mannosyltransferase)

Weak evidence from PAR-CLIP, PMID 27292025 (1):
- QPCTL (glutaminyl-peptide cyclotransferase like)
